Enfortumab vedotin (USAN)
KEGG drug D11525
Also called: Enfortumab vedotin (genetical recombination) (JAN); Enfortumab vedotin-ejfv; Padcev (TN)

[Properties]
- Formula: C6642H10284N1742O2063S46
- Exact mass: 148930.0517
- Mol weight: 149022.23
- Type: Antibody-drug conjugate

[Efficacy]
- Antineoplastic, Nectin-4 antibody, Tubulin polymerization inhibitor

[Diseases]
- Urothelial cancer

[Targets]
- NECTIN4
- TUBB

[Pathways of the targets]
- Phagocytosis (hsa04145)
- Adherens junction (hsa04520)
- Gap junction (hsa04540)

[Classification]
- Anatomical Therapeutic Chemical (ATC) classification > L ANTINEOPLASTIC AND IMMUNOMODULATING AGENTS > L01 ANTINEOPLASTIC AGENTS > L01F MONOCLONAL ANTIBODIES AND ANTIBODY DRUG CONJUGATES > L01FX Other monoclonal antibodies and antibody drug conjugates > L01FX13 Enfortumab vedotin
- USP drug classification > Antineoplastics > Monoclonal Antibody/Antibody-Drug Conjugate > Anti-CD30 Antibodies > Enfortumab Vedotin
- Therapeutic category of drugs in Japan > 4  Agents affecting cellular function > 42  Antineoplastics > 429  Miscellaneous > 4291  Other Antitumors
- Target-based classification of drugs > Cell surface molecules and ligands > Other cell surface molecules > Other > NECTIN4
- Target-based classification of drugs > Not elsewhere classified > Cellular process > Cytoskeleton > TUBB
- New drug approvals in the USA [br08319.html] > New molecular entities and new therapeutic biological products
- New drug approvals in Europe [br08329.html] > European public assessment reports (EPAR) authorised medicine
- New drug approvals in Japan [br08318.html] > Drugs with new active ingredients
- New drug approvals in the USA, Europe and Japan [br08328.html] > Approval dates by FDA, EMA and PMDA

[Comment]
- Treatment of cancers expressing Nectin-4
- Therapeutic category: 4291
- ATC code: L01FX13
- Product: D11525<JP/US>

[Cross-references]
- CAS: 1346452-25-2
- PubChem: 384585501
- » Japanese version   » Back
